Bone mineralization and morphogenesis during fin regeneration enabled by creb3l1 Drer
GO-CAM causal activity model. Organism: Danio rerio.

Activities:
1. activity of creb3l1 [mutant phenotype: PMID 38964305]
   is causally upstream of or within fin regeneration [mutant phenotype: PMID 38964305]

Gene products: creb3l1